oryzalexin D and E biosynthesis (MetaCyc pathway)

5 reactions in ModelSEED biochemistry, ordered through shared intermediates.

1. O2 + (+)-Sandaracopimaradiene + Reduced flavin <=> H2O + H+ + Flavin + 3alpha-hydroxy-ent-sandaracopimardiene
  unnamed reaction, rxn41234; EC 1.14.14.70
2. O2 + Reduced flavin + 3alpha-hydroxy-ent-sandaracopimardiene <=> H2O + H+ + Flavin + oryzalexin D
  unnamed reaction, rxn42546; EC 1.14.14.123
3. O2 + (+)-Sandaracopimaradiene + Reduced flavin <=> H2O + H+ + Flavin + 7beta-hydroxy-ent-sandaracopimaradiene
  unnamed reaction, rxn44211
4. O2 + Reduced flavin + 7beta-hydroxy-ent-sandaracopimaradiene <=> H2O + H+ + Flavin + oryzalexin D
  7beta-hydroxy-sandaracopimradiene hydroxylase, rxn44999
5. O2 + Reduced flavin + 3alpha-hydroxy-ent-sandaracopimardiene <=> H2O + H+ + Flavin + oryzalexin E
  unnamed reaction, rxn44909; EC 1.14.14.122

Classes: Terpenoid Phytoalexin Biosynthesis; Phytoalexin Biosynthesis; Secondary Metabolite Biosynthesis